Caption: Glucose metabolism can proceed along several alternative pathways, depending on the body’s needs at the time. The following are three main sets of reactions associated with glucose metabolism (see ): Glycolysis;The citric acid cycle; andThe pentose phosphate pathway
Paper: Metabolomics in Alcohol Research and Drug Development. George G. Harrigan, et al. Alcohol Res Health. 2008;31(1):27-35. PMC3860450
Pathway figure: Metabolomics in Alcohol Research and Drug Development
